Ortholog: carcinoembryonic antigen-related cell adhesion molecule
KEGG ortholog K06499
Symbol: CEACAM, CD66

[Diseases]
* Deafness, autosomal dominant (H00604)
* Deafness, autosomal recessive (H00605)

[Functional classification]
* KEGG Orthology (KO) > Brite Hierarchies > Protein families: signaling and cellular processes > Cilium and associated proteins
* KEGG Orthology (KO) > Brite Hierarchies > Protein families: signaling and cellular processes > Exosome
* KEGG Orthology (KO) > Brite Hierarchies > Protein families: signaling and cellular processes > Cell adhesion molecules
* KEGG Orthology (KO) > Brite Hierarchies > Protein families: signaling and cellular processes > CD molecules
* KEGG Orthology (KO) > Brite Hierarchies > Protein families: signaling and cellular processes > Glycosylphosphatidylinositol (GPI)-anchored proteins
* Cilium and associated proteins > Other cilia and associated proteins > Stereociliary proteins
* Exosome > Exosomal proteins > Exosomal proteins of colorectal cancer cells
* Exosome > Exosomal proteins > Exosomal proteins of bladder cancer cells
* Cell adhesion molecules > Immunoglobulin superfamily > Other
* CD molecules > Proteins
* Glycosylphosphatidylinositol (GPI)-anchored proteins > Antigens

[Genes in model organisms]
* Homo sapiens (human): CEACAM5, CEACAM3, CEACAM7, CEACAM8, CEACAM4, CEACAM20, CEACAM16, CEACAM6, CEACAM1, CEACAM18, CEACAM21
* Mus musculus (house mouse): Ceacam15, Ceacam1, Ceacam10, Ceacam2, Ceacam9, Ceacam16, Ceacam3, Ceacam11, Ceacam14, Ceacam12, Ceacam13, Ceacam20, Ceacam18
* Rattus norvegicus (rat): Ceacam15, Ceacam9, Ceacam3, Ceacam16, Ceacam20, Ceacam12, Ceacam18, Ceacam1
* Danio rerio (zebrafish): si:ch211-264f5.6, ceacam1

[References]
* Hinoda Y et al. Molecular cloning of a cDNA coding biliary glycoprotein I: primary structure of a glycoprotein immunologically crossreactive with carcinoembryonic antigen. Proc Natl Acad Sci U S A 85:6959-63 (1988) PMID:2457922
* Berling B et al. Cloning of a carcinoembryonic antigen gene family member expressed in leukocytes of chronic myeloid leukemia patients and bone marrow. Cancer Res 50:6534-9 (1990) PMID:2208113
* Tawaragi Y et al. Primary structure of nonspecific crossreacting antigen (NCA), a member of carcinoembryonic antigen (CEA) gene family, deduced from cDNA sequence. Biochem Biophys Res Commun 150:89-96 (1988) PMID:3337731
* Kuroki M et al. Molecular cloning of nonspecific cross-reacting antigens in human granulocytes. J Biol Chem 266:11810-7 (1991) PMID:2050678
* Beauchemin N et al. Isolation and characterization of full-length functional cDNA clones for human carcinoembryonic antigen. Mol Cell Biol 7:3221-30 (1987) PMID:3670312
